Pathway: glycolysis
Organism: Francisella tularensis subsp. novicida (strain ATCC 15482 / CCUG 33449 / U112)

Class: Carbohydrate degradation

Sub-pathway: D-glyceraldehyde 3-phosphate and glycerone phosphate from D-glucose
Step 2 of 4: Glucose-6-phosphate isomerase, gene pgi (FTN_0663), UniProt A0Q5P0, EC 5.3.1.9
  alpha-D-glucose 6-phosphate = beta-D-fructose 6-phosphate [RHEA:11816]
  Location: Cytoplasm
  Function: Catalyzes the reversible isomerization of glucose-6-phosphate to fructose-6-phosphate.
  Evidence for the pathway: by sequence model

Sub-pathway: D-glyceraldehyde 3-phosphate from glycerone phosphate
Step 1 of 1: Triosephosphate isomerase, gene tpiA (FTN_1631), UniProt A0Q8C4, EC 5.3.1.1
  D-glyceraldehyde 3-phosphate = dihydroxyacetone phosphate [RHEA:18585]
  Location: Cytoplasm
  Function: Involved in the gluconeogenesis. Catalyzes stereospecifically the conversion of dihydroxyacetone phosphate (DHAP) to D-glyceraldehyde-3-phosphate (G3P).
  Evidence for the pathway: by sequence model

Sub-pathway: pyruvate from D-glyceraldehyde 3-phosphate
Step 2 of 5: Phosphoglycerate kinase, gene pgk (FTN_1331), UniProt A0Q7J1, EC 2.7.2.3
  (2R)-3-phosphoglycerate + ATP = (2R)-3-phospho-glyceroyl phosphate + ADP [RHEA:14801]
  Location: Cytoplasm
  Evidence for the pathway: by sequence model
Step 3 of 5: 2,3-bisphosphoglycerate-independent phosphoglycerate mutase, gene gpmI (FTN_0648), UniProt A0Q5M6, EC 5.4.2.12
  (2R)-2-phosphoglycerate = (2R)-3-phosphoglycerate [RHEA:15901]
  Cofactors: Mn(2+)
  Function: Catalyzes the interconversion of 2-phosphoglycerate and 3-phosphoglycerate.
  Evidence for the pathway: by sequence model
Step 4 of 5: Enolase, gene eno (FTN_0621), UniProt A0Q5J9, EC 4.2.1.11
  (2R)-2-phosphoglycerate = phosphoenolpyruvate + H2O [RHEA:10164]
  Cofactors: Mg(2+)
  Location: Cytoplasm. Secreted. Cell surface
  Evidence for the pathway: by sequence model
